Pathway figure: Labeling pathways for measuring DNA synthesis and thus cell proliferation
Paper: Measurement in vivo of proliferation rates of slow turnover cells by 2H2O labeling of the deoxyribose moiety of DNA. R. A. Neese, et al. Proc Natl Acad Sci U S A. 2002 Nov 26;99(24):15345-15350. PMC137719, F1

Caption: (A) Labeling pathways for measuring DNA synthesis and thus cell proliferation. (B) Sites of 2H incorporation from 2H2O into C–H bonds of dR in replicating DNA. GNG, gluconeogenesis/glycolysis; PPP, pentose–phosphatase pathway; RR, ribonucleotide reductase; DNPS, de novo purine/pyrimidine synthesis pathway; DNNS, de novo nucleotide synthesis pathway.
